TUT1: innate immunity interactions
Curated in InnateDB. Organism: Homo sapiens.

- YWHAE interacts with TUT1 (physical association). anti tag coimmunoprecipitation, epithelial cell, embryonic kidney cell line, PMID 20462248